Cadmium
Bufo gargarizans, Comparative Toxicogenomics Database, MeSH D002104

Cadmium results in increased expression of mRNA:
- ACAA2, ECHS1, ELOVL1, ELOVL6, HSD17B12, MECR, TECR (PMID 32199138)

Cadmium results in decreased expression of mRNA:
- ABCB11, ACAA1, ACOT1, ELOVL2, HADH, PPT1 (PMID 32199138)

Cadmium affects the expression of mRNA:
- ABCB11, ACAA1, HADH, HADHA (PMID 32199138)

Effects on cell and tissue processes:
- Cadmium results in increased apoptotic chromosome condensation, in Liver (PMID 32199138)
- Cadmium results in increased lipid droplet formation, in Liver (PMID 32199138)
